Pathway figure: Schematic model for the circSCAF8-miR-140-3p/miR-335-LIF pathway
Paper: CircSCAF8 promotes growth and metastasis of prostate cancer through the circSCAF8-miR-140-3p/miR-335-LIF pathway. Tao He, et al. Cell Death Dis. 2022 Jun;13(6):517. PMC9163066, F8
Possible Homo sapiens genes, matched automatically to the figure's text: LIF, LIFR, STAT3
Possible Mus musculus genes, matched automatically to the figure's text: Lif, Stat3, di

Caption: A schematic model showing the mechanism underlying circSCAF8 as a ceRNA for miR-140-3p and miR-335. ceRNA competitive endogenous RNA.
